Koduru2022 - Lactococcus lactis subsp. cremoris NZ9000 (BioModels MODEL2210190009): Polyketide sugar unit biosynthesis
Organism: Lactococcus cremoris subsp. cremoris NZ9000
4 reactions and 4 genes.

- dTTP + D Glucose 1 phosphate + H → dTDPglucose + Diphosphate in the cytoplasm. glucose 1 phosphate thymidylyltransferase (EC 2.7.7.24), encoded by COBRAProtein237 [LLNZ_RS01090].
- dTDPglucose → dTDP 4 dehydro 6 deoxy D glucose + H2O in the cytoplasm. dTDPglucose 4 6 dehydratase (EC 4.2.1.46), encoded by COBRAProtein532 [LLNZ_RS01105].
- dTDP 4 dehydro 6 deoxy D glucose ⇌ dTDP 4 dehydro 6 deoxy L mannose in the cytoplasm. dTDP 4 dehydrorhamnose 3 5 epimerase (EC 5.1.3.13), encoded by COBRAProtein530 [LLNZ_RS01095].
- dTDP 6 deoxy L mannose + NADP+ ⇌ dTDP 4 dehydro 6 deoxy L mannose + H + Nicotinamide adenine dinucleotide phosphate reduced in the cytoplasm. dTDP 4 dehydrorhamnose reductase (EC 1.1.1.133), encoded by COBRAProtein531 [LLNZ_RS01110].

Genes: COBRAProtein237, COBRAProtein530, COBRAProtein531, COBRAProtein532